SynGO synapse annotation of Prkcd
Organism: Rattus norvegicus
Type: Gene Ontology causal activity model
Rationale: Using immuno- electron microscopy it is shown that PKC delta is present in the postsynaptic cytosol. No knockout control is provided. As control, the antibody was pre-absorbed against the immunizing peptide. 10/3/2017 Pim: -Fig17E is guess this EM picture is difficult to asses (by me). Authors conclude: "Axon terminal (A) establishing multiple synaptic specializations (arrowheads) with a PKCG-i (PKC) dendrite (De)". Dendritic labeling close to synapses (arrow) is considered as "presynaptic".. Experimental description: Male CD/Sprague-Dawley rats (300-350g) were anesthe-tized with tribromoethanol(2.5 pg/lOO g body weight), and colchicine was injected into the lateral ventricle (Merchen-thaler, '90).

Annotated activities:
1. activity of Prkcd [PMID 8263228]
   occurs in: postsynaptic cytosol (part of dorsal plus ventral thalamus) [PMID 8263228]

Gene products: Prkcd